KNH1 (SGD:S000002207)
Organism: Saccharomyces cerevisiae S288C
Type: Gene Ontology causal activity model

Annotated activities:
- KNH1 has no recorded molecular function [GO_REF:0000015]
- KNH1 acts in (1->6)-beta-D-glucan biosynthetic process [PMID 8810042]
Other statements:
- KNH1 (located in extracellular region) [PMID 8810042]
- KNH1 (located in fungal-type vacuole) [PMID 26928762]